Reaction: (+)-5-epi-aristolochene + 2 NAD(P)H + 2 O2 = 2 NAD(P) + capsidiol + 2 H2O
Not balanced or not checked.
Compounds:
- (+)-5-epi-aristolochene (MNXM1108021; chebi:23925), C15H24, charge 0, SMILES C=C(C)[C@@H]1CC=C2CCC[C@@H](C)[C@@]2(C)C1
- NAD(P)H (MNXM162231; metacycM:NADH-P-OR-NOP), C21H26N7O14P2*, charge -2, SMILES [*]O[C@@H]1[C@H](O)[C@@H](COP(=O)([O-])OP(=O)([O-])OC[C@H]2O[C@@H](N3C=CCC(C(N)=O)=C3)[C@H](O)[C@@H]2O)O[C@H]1N1C=NC2=C1N=CN=C2N
- O2 (MNXM735438; chebi:15379), O2, charge 0, SMILES O=O
- NAD(P) (MNXM137; metacycM:NAD-P-OR-NOP), C21H25N7O14P2*, charge -1, SMILES [*]O[C@@H]1[C@H](O)[C@@H](COP(=O)([O-])OP(=O)([O-])OC[C@H]2O[C@@H]([N+]3=CC=CC(C(N)=O)=C3)[C@H](O)[C@@H]2O)O[C@H]1N1C=NC2=C(N)N=CN=C21
- capsidiol (MNXM733415; chebi:28283), C15H24O2, charge 0, SMILES C=C(C)[C@@H]1CC=C2[C@H](O)C[C@@H](O)[C@@H](C)[C@@]2(C)C1
- H2O (WATER; mnx:WATER), H2O, charge 0, SMILES [H]O[H]

The same reaction in each source database:
- ModelSEED: 2 O2 + 2 H+ + 5-Epiaristolochene + 2 NADH-P-OR-NOP = 2 H2O + Capsidiol + 2 NAD-P-OR-NOP

Names: 5-epiaristolochene 1,3-dihydroxylase; 1.14.13.119-RXN.c; 5-epi-aristolochene 1,3-dihydroxylase; 5-epiaristolochene,NADPH:oxygen oxidoreductase (1- and 3-hydroxylating); EAH
EC numbers: 1.14.13.119 (Transferred entry: 1.14.14.149)
Source identifiers: ModelSEED rxn17076
MetaNetX MNXR173922
